Organism: Escherichia coli (strain K12)

Sub-pathway: 5-aminolevulinate from L-glutamyl-tRNA(Glu)
Step 1 of 2: Glutamyl-tRNA reductase, gene hemA (b1210), UniProt P0A6X1, EC 1.2.1.70
  (S)-4-amino-5-oxopentanoate + tRNA(Glu) + NADP(+) = L-glutamyl-tRNA(Glu) + NADPH + H(+) [RHEA:12344] PMID:12370189
  Regulation: Activated by Mg(2+) ions. Inhibited by metal-chelating agents such as EDTA, EGTA, 1,10-phenanthroline, 2,2'-dipyridyl, and by PtCl4 and KPdCl4 as well as Ni(2+) and Co(2+). Also inhibited by iodoacetamide, N-tosyl-L-phenylalanine chloromethyl ketone, and 5,5'-dithiobis(2-nitrobenzoic acid), as well as glutamycin.
Step 2 of 2: Glutamate-1-semialdehyde 2,1-aminomutase, gene hemL (b0154), UniProt P23893, EC 5.4.3.8
  (S)-4-amino-5-oxopentanoate => 5-aminolevulinate [RHEA:14265] PMID:1643048, PMID:2045363
  Cofactors: pyridoxal 5'-phosphate
  Location: Cytoplasm

Sub-pathway: coproporphyrinogen-III from 5-aminolevulinate
Step 1 of 4: Delta-aminolevulinic acid dehydratase, gene hemB (b0369), UniProt P0ACB2, EC 4.2.1.24
  2 5-aminolevulinate = porphobilinogen + 2 H2O + H(+) [RHEA:24064] PMID:8439296
  Cofactors: Zn(2+)
  Regulation: Allosteric enzyme. Stimulated by magnesium ions.
  Function: Catalyzes an early step in the biosynthesis of tetrapyrroles. Binds two molecules of 5-aminolevulinate per subunit, each at a distinct site, and catalyzes their condensation to form porphobilinogen.
Step 2 of 4: Porphobilinogen deaminase, gene hemC (b3805), UniProt P06983, EC 2.5.1.61
  4 porphobilinogen + H2O = hydroxymethylbilane + 4 NH4(+) [RHEA:13185] PMID:3052434
  Cofactors: dipyrromethane
  Function: Tetrapolymerization of the monopyrrole PBG into the hydroxymethylbilane pre-uroporphyrinogen in several discrete steps.
  Evidence for the pathway: curator inference (PMID:3052434)
Step 3 of 4: Uroporphyrinogen-III synthase, gene hemD (b3804), UniProt P09126, EC 4.2.1.75
  hydroxymethylbilane = uroporphyrinogen III + H2O [RHEA:18965]
Step 4 of 4: Uroporphyrinogen decarboxylase, gene hemE (b3997), UniProt P29680, EC 4.1.1.37
  uroporphyrinogen III + 4 H(+) = coproporphyrinogen III + 4 CO2 [RHEA:19865]
  Location: Cytoplasm
  Function: Catalyzes the decarboxylation of four acetate groups of uroporphyrinogen-III to yield coproporphyrinogen-III.
  Evidence for the pathway: by sequence model

Sub-pathway: protoporphyrinogen-IX from coproporphyrinogen-III (AdoMet route)
Step 1 of 1: Oxygen-independent coproporphyrinogen III oxidase, gene hemN (b3867), UniProt P32131, EC 1.3.98.3
  coproporphyrinogen III + 2 S-adenosyl-L-methionine = protoporphyrinogen IX + 2 5'-deoxyadenosine + 2 L-methionine + 2 CO2 [RHEA:15425] PMID:12114526
  Cofactors: [4Fe-4S] cluster
  Regulation: Inhibited by EDTA.
  Location: Cytoplasm
  Function: Involved in the heme biosynthesis. Catalyzes the anaerobic oxidative decarboxylation of propionate groups of rings A and B of coproporphyrinogen III to yield the vinyl groups in protoporphyrinogen IX. It can use NAD or NADP, but NAD is preferred.

Sub-pathway: protoporphyrinogen-IX from coproporphyrinogen-III (O2 route)
Step 1 of 1: Oxygen-dependent coproporphyrinogen-III oxidase, gene hemF (b2436), UniProt P36553, EC 1.3.3.3
  coproporphyrinogen III + O2 + 2 H(+) = protoporphyrinogen IX + 2 CO2 + 2 H2O [RHEA:18257] PMID:12975365, PMID:13129604
  Cofactors: Mn(2+)
  Regulation: Inhibited by protoporphyrinogen-IX, by metal chelator (EGTA) and by low concentrations of heavy metal ions.
  Location: Cytoplasm
  Function: Involved in the heme biosynthesis. Catalyzes the aerobic oxidative decarboxylation of propionate groups of rings A and B of coproporphyrinogen-III to yield the vinyl groups in protoporphyrinogen-IX.
  Evidence for the pathway: by sequence model

Sub-pathway: protoporphyrin-IX from protoporphyrinogen-IX
Step 1 of 1: Protoporphyrinogen IX dehydrogenase [quinone], gene hemG (b3850), UniProt P0ACB4, EC 1.3.5.3
  protoporphyrinogen IX + 3 a menaquinone = protoporphyrin IX + 3 a menaquinol [RHEA:27409] PMID:19583219, PMID:20484676
  protoporphyrinogen IX + 3 a ubiquinone = protoporphyrin IX + 3 a ubiquinol [RHEA:63936] PMID:20484676
  protoporphyrinogen IX + 3 a quinone = protoporphyrin IX + 3 a quinol [RHEA:65032] PMID:20484676
  Cofactors: FMN
  Regulation: Anaerobic activity is inhibited by pentachlorophenol.
  Location: Cell inner membrane; Peripheral membrane protein
  Evidence for the pathway: curator inference (PMID:19583219, PMID:7916647)

Pathway: protoporphyrin-IX biosynthesis (porphyrin-containing compound metabolism) in Escherichia coli (strain K12).
